A compound

Properties
- Formula: (C6H10O5)n

Reactions
- this compound + H2O <=> D-Glucose + this compound (R00308, EC 3.2.1.39, 3.2.1.58)
- this compound + H2O <=> this compound + alpha-D-Glucose (R03115, EC 3.2.1.58)
- this compound + Orthophosphate <=> this compound + D-Glucose 1-phosphate (R03116, EC 2.4.1.30, 2.4.1.97)
- UDP-glucose + this compound <=> UDP + this compound (R03118, EC 2.4.1.34)

Pathways
- Starch and sucrose metabolism (map00500)
- Metabolic pathways (map01100)
- C-type lectin receptor signaling pathway (map04625)

This compound is 1,3-beta-D-Glucan.
KEGG compound C00965
Also called: 1,3-beta-Glucan; (1,3-beta-D-Glucosyl)n; (1,3-beta-D-Glucosyl)n+1; (1,3-beta-D-Glucosyl)n-1

Comment
- Same as: G10477

Cross-references
- PubChem: 4216
